microRNA: mmu-miR-3104-3p
Species: Mus musculus
Database: miRTarBase
Content: experimentally tested microRNA to target interactions; genes are those of the organism named

Weak evidence from HITS-CLIP, PMID 19536157 (1):
- Chst15 (carbohydrate sulfotransferase 15)

Weak evidence from HITS-CLIP, PMID 21258322 (6):
- Sema3e (sema domain, immunoglobulin domain (Ig), short basic domain, secreted, (semaphorin) 3E)
- Nus1 (NUS1 dehydrodolichyl diphosphate synthase subunit)
- Dhx8 (DEAH-box helicase 8)
- Hlcs (holocarboxylase synthetase (biotin- [propriony-Coenzyme A-carboxylase (ATP-hydrolysing)] ligase))
- Ppp6r1 (protein phosphatase 6, regulatory subunit 1)
- Zdhhc24 (zinc finger, DHHC domain containing 24)

Weak evidence from HITS-CLIP, PMID 25083871 (1):
- Ndor1 (NADPH dependent diflavin oxidoreductase 1)
